Protein lipoylation via endogenous pathway in Photobacterium profundum (strain SS9)

Class: Protein modification

Sub-pathway: protein N(6)-(lipoyl)lysine from octanoyl-[acyl-carrier-protein]
Step 1 of 2: Octanoyltransferase, gene lipB (PBPRA2895), UniProt Q6LN88, EC 2.3.1.181
  octanoyl-[ACP] + L-lysyl-[protein] = N(6)-octanoyl-L-lysyl-[protein] + holo-[ACP] + H(+) [RHEA:17665]
  Location: Cytoplasm
  Function: Catalyzes the transfer of endogenously produced octanoic acid from octanoyl-acyl-carrier-protein onto the lipoyl domains of lipoate-dependent enzymes. Lipoyl-ACP can also act as a substrate although octanoyl-ACP is likely to be the physiological substrate.
  Evidence for the pathway: by sequence model
Step 2 of 2: Lipoyl synthase, gene lipA (PBPRA2896), UniProt Q6LN87, EC 2.8.1.8
  [[Fe-S] cluster scaffold protein carrying a second [4Fe-4S](2+) cluster] + N(6)-octanoyl-L-lysyl-[protein] + 2 oxidized [2Fe-2S]-[ferredoxin] + 2 S-adenosyl-L-methionine + 4 H(+) = [[Fe-S] cluster scaffold protein] + N(6)-[(R)-dihydrolipoyl]-L-lysyl-[protein] + 4 Fe(3+) + 2 hydrogen sulfide + 2 5'-deoxyadenosine + 2 L-methionine + 2 reduced [2Fe-2S]-[ferredoxin] [RHEA:16585]
  Cofactors: [4Fe-4S] cluster
  Location: Cytoplasm
  Function: Catalyzes the radical-mediated insertion of two sulfur atoms into the C-6 and C-8 positions of the octanoyl moiety bound to the lipoyl domains of lipoate-dependent enzymes, thereby converting the octanoylated domains into lipoylated derivatives.
  Evidence for the pathway: by sequence model
